EC 1.1.1.428: 4-methylthio 2-oxobutanoate reductase (NADH) (BRENDA)
Reaction: (2R)-2-hydroxy-4-(methylsulfanyl)butanoate + NAD+ = 4-(methylsulfanyl)-2-oxobutanoate + NADH + H+
Class: Oxidoreductases > Acting on the CH-OH group of donors > With NAD+ or NADP+ as acceptor
Synonyms: 4-methylthio 2-oxobutyrate reductase, 4-methylthio 2-oxobutyric acid reductase, C-terminal binding protein 1, C-terminal-binding protein 1, C-terminal-binding protein 2, CtBP, CTBP1, CtBP2, MTOB reductase

Hilbert, B.J.; Morris, B.L.; Ellis, K.C.; Paulsen, J.L.; Schiffer, C.A.; Grossman, S.R.; Royer, W.E. Structure-guided design of a high affinity inhibitor to human CtBP (2015), ACS Chem. Biol., 10, 1118-1127 .
Organisms: Homo sapiens
Natural substrates and products: 4-(methylsulfanyl)-2-oxobutanoate + NADH + H+ -> (2R)-2-hydroxy-4-(methylsulfanyl)butanoate + NAD+
Cofactors: NAD+
Inhibitors (-): 2-(hydroxyimino)-3-phenylpropanoic acid; phenylpyruvate
IC50: 0.000745 mM for 2-(hydroxyimino)-3-phenylpropanoic acid (pH and temperature not specified in the publication); 0.135 mM for phenylpyruvate (pH and temperature not specified in the publication)
Crystal structure: enzyme in complex with phenylpyruvate is crystallized by hanging drop vapor diffusion against a reservoir solution containing 200 mM CaCl2, 100 mM HEPES pH 7.5, and 2.5 mM NAD+. Enzyme in complex with 2-hydroxyimino-3-phenylpropanoic acid is crystallized by vapor diffusion against a reservoir solution containing 75 mM CaCl2, 100 mM HEPES pH 7.5, and 1 mM NADH
Names used: C-terminal-binding protein 1; CTBP1

Achouri, Y.; Noel, G.; Van Schaftingen, E. 2-Keto-4-methylthiobutyrate, an intermediate in the methionine salvage pathway, is a good substrate for CtBP1 (2007), Biochem. Biophys. Res. Commun., 352, 903-906 .
Organisms: Homo sapiens
Substrates and products: 2-oxocaproate + NADH + H+ -> ? (1040% activity compared to pyruvate); 2-oxogluconate + NADH + H+ -> ? (20% activity compared to pyruvate); 2-oxoglutarate + NADH + H+ -> ? (80% activity compared to pyruvate); 2-oxoisocaproate + NADH + H+ -> ? (430% activity compared to pyruvate); 2-oxovalerate + NADH + H+ -> ? (160% activity compared to pyruvate); 3-phosphohydroxypyruvate + NADH + H+ -> ? (10% activity compared to pyruvate); 4-(methylsulfanyl)-2-oxobutanoate + NADH + H+ -> (2R)-2-hydroxy-4-(methylsulfanyl)butanoate + NAD+ (best substrate, 8120% activity compared to pyruvate); glyoxylate + NADH + H+ -> ? (350% activity compared to pyruvate); oxaloacetate + NADH + H+ -> ? (30% activity compared to pyruvate); phenylpyruvate + NADH + H+ -> ? (420% activity compared to pyruvate); pyruvate + NADH + H+ -> ? (100% activity)
Cofactors: NADH
kcat/KM: 0.0084 mM-1 s-1 for 3-phosphohydroxypyruvate (at pH 7.1 and 30°C); 0.012 mM-1 s-1 for 2-oxogluconate (at pH 7.1 and 30°C); 0.019 mM-1 s-1 for oxaloacetate (at pH 7.1 and 30°C); 0.049 mM-1 s-1 for 2-oxoglutarate (at pH 7.1 and 30°C); 0.065 mM-1 s-1 for pyruvate (at pH 7.1 and 30°C); 0.103 mM-1 s-1 for 2-oxovalerate (at pH 7.1 and 30°C); 0.228 mM-1 s-1 for 2-oxoisocaproate (at pH 7.1 and 30°C); 0.273 mM-1 s-1 for phenylpyruvate (at pH 7.1 and 30°C); 0.28 mM-1 s-1 for glyoxylate (at pH 7.1 and 30°C); 0.677 mM-1 s-1 for 2-oxocaproate (at pH 7.1 and 30°C); 5.28 mM-1 s-1 for 4-(methylsulfanyl)-2-oxobutanoate (at pH 7.1 and 30°C)
Names used: C-terminal-binding protein 1; CTBP1

Korwar, S.; Morris, B.; Parikh, H.; Coover, R.; Doughty, T.; Love, I.; Hilbert, B.; Royer, W.J.; Kellogg, G.; Grossman, S.; Ellis, K. Design, synthesis, and biological evaluation of substrate-competitive inhibitors of C-terminal binding protein (CtBP) (2016), Bioorg. Med. Chem., 24, 2707-2715 .
Organisms: Homo sapiens
Natural substrates and products: 4-(methylsulfanyl)-2-oxobutanoate + NADH + H+ -> (2R)-2-hydroxy-4-(methylsulfanyl)butanoate + NAD+
Cofactors: NADH
Inhibitors (-): (2Z)-2-(hydroxyimino)-3-phenylpropanoic acid (potent inhibitor); (2Z)-2-hydrazinylidene-3-phenylpropanoic acid; 1-phenylpropan-2-one; 2-(hydroxyimino)-3-(2-methoxyphenyl)propanoic acid; 2-(hydroxyimino)-3-(3-hydroxyphenyl)propanoic acid; 2-(hydroxyimino)-3-(3-methoxyphenyl)propanoic acid; 2-(hydroxyimino)-3-(4-hydroxyphenyl)propanoic acid; 2-(hydroxyimino)-3-(4-methoxyphenyl)propanoic acid; 2-(hydroxyimino)-3-m-tolylpropanoic acid; 2-(hydroxyimino)-3-o-tolylpropanoic acid; 2-(hydroxyimino)-3-p-tolylpropanoic acid; 2-(hydroxyimino)-3-phenylpropanoic acid (potent inhibitor); 2-benzylprop-2-enoic acid; 2-hydrazono-3-phenylpropanoic acid; 2-Oxopropanoic acid; 3-(2-chlorophenyl)-2-(hydroxyimino)propanoic acid; 3-(3-chlorophenyl)-2-(hydroxyimino)propanoic acid; 3-(4-chlorophenyl)-2-(hydroxyimino)propanoic acid; 3-(4-cyanophenyl)-2-(hydroxyimino)propanoic acid; 3-(4-fluorophenyl)-2-(hydroxyimino)propanoic acid; 3-phenyl-2-thioxopropanoic acid; 3-Phenylpropanoic acid; 4-(methylsulfanyl)-2-oxobutanoate (substrate inhibition); benzylpropanedioic acid; oxo(phenyl)acetic acid; oxo(phenylamino)acetic acid
IC50: 0.00017 mM for 3-(3-chlorophenyl)-2-(hydroxyimino)propanoic acid (at pH 7.1 and 25°C); 0.00018 mM for 3-(4-chlorophenyl)-2-(hydroxyimino)propanoic acid (at pH 7.1 and 25°C); 0.00024 mM for 2-(hydroxyimino)-3-phenylpropanoic acid (at pH 7.1 and 25°C); 0.0003 mM for 3-(4-fluorophenyl)-2-(hydroxyimino)propanoic acid (at pH 7.1 and 25°C); 0.00032 mM for 2-(hydroxyimino)-3-p-tolylpropanoic acid (at pH 7.1 and 25°C); 0.00048 mM for 2-(hydroxyimino)-3-m-tolylpropanoic acid (at pH 7.1 and 25°C); 0.00072 mM for 2-(hydroxyimino)-3-(3-hydroxyphenyl)propanoic acid (at pH 7.1 and 25°C); 0.00088 mM for 2-(hydroxyimino)-3-(3-methoxyphenyl)propanoic acid (at pH 7.1 and 25°C); 0.0009 mM for 3-(4-cyanophenyl)-2-(hydroxyimino)propanoic acid (at pH 7.1 and 25°C); 0.00216 mM for 2-(hydroxyimino)-3-(4-methoxyphenyl)propanoic acid (at pH 7.1 and 25°C); 0.0024 mM for (2Z)-2-(hydroxyimino)-3-phenylpropanoic acid (at pH 7.1 and 25°C); 0.00734 mM for 2-(hydroxyimino)-3-(4-hydroxyphenyl)propanoic acid (at pH 7.1 and 25°C); 0.00765 mM for 3-(2-chlorophenyl)-2-(hydroxyimino)propanoic acid (at pH 7.1 and 25°C); 0.00873 mM for 2-(hydroxyimino)-3-o-tolylpropanoic acid (at pH 7.1 and 25°C); 0.1 mM for 2-(hydroxyimino)-3-(2-methoxyphenyl)propanoic acid (IC50 above 0.1 mM, at pH 7.1 and 25°C); 300 mM for 4-(methylsulfanyl)-2-oxobutanoate (at pH 7.1 and 25°C)
Source tissue: colorectal cancer cell; HCT-116 cell
Names used: C-terminal-binding protein 1; CtBP

Hilbert, B.J.; Grossman, S.R.; Schiffer, C.A.; Royer, W.E. Crystal structures of human CtBP in complex with substrate MTOB reveal active site features useful for inhibitor design (2014), FEBS Lett., 588, 1743-1748 .
Organisms: Homo sapiens
Protein: CTBP2 (P56545), CTBP1 (Q13363)
Natural substrates and products: 4-(methylsulfanyl)-2-oxobutanoate + NADH + H+ -> (2R)-2-hydroxy-4-(methylsulfanyl)butanoate + NAD+
Cofactors: NADH
Inhibitors (-): 4-(methylsulfanyl)-2-oxobutanoate (substrate inhibition; substrate inhibition)
Crystal structure: CtBP1 in complex with 4-(methylsulfanyl)-2-oxobutanoate and NAD+, hanging drop vapor diffusion method, using 200-300 mM magnesium chloride, 0-140 mM sodium formate, 100 mM HEPES pH 7.5, and 2.5 mM NAD+; CtBP2 in complex with 4-(methylsulfanyl)-2-oxobutanoate and NAD+, hanging drop vapor diffusion method, using 200 mM, potassium nitrate, 15-20% PEG 3350, and 100 mM bis-tris-propane pH 7.0
Cloning: expressed in Escherichia coli BL21-CodonPlus (DE3)-RILcells
Purification: Ni-NTA column chromatography and Superdex 75 gel filtration
Names used: C-terminal-binding protein 1; C-terminal-binding protein 2; CTBP1; CtBP2